L 365260
Mus musculus, Comparative Toxicogenomics Database, MeSH C058121

Interactions in context:
- L 365260 inhibits the reaction [CCK protein alternative form inhibits the reaction [Methamphetamine results in increased phosphorylation of NFKBIA protein]] (PMID 32916201)
- L 365260 inhibits the reaction [CCK protein alternative form inhibits the reaction [Methamphetamine results in increased phosphorylation of RELA protein]] (PMID 32916201)
- L 365260 inhibits the reaction [CCK protein alternative form inhibits the reaction [Methamphetamine results in increased secretion of IL6 protein]] (PMID 32916201)
- L 365260 inhibits the reaction [CCK protein alternative form inhibits the reaction [Methamphetamine results in increased secretion of TNF protein]] (PMID 32916201)
